Candidate Caenorhabditis elegans genes, from OCR of the figure and alias matching: ahr-1, aha-1, skn-1

Caption: Proposed model of the AHR-1 signaling pathway in C. elegans response to pro- and antioxidants. In “normal” conditions (middle panel), AHR-1 is activated by intra-cellular ROS. This leads to the shedding of the chaperones from cytosolic AHR-1 and the subsequent nuclear translocation of AHR-1. In the nucleus, AHR-1 forms a heterodimer with the AHR nuclear translocator (AHA-1) and bind to XREs of target genes, which in turn leads to the reduction in intracellular ROS levels. In these conditions, loss of ahr-1 function leads to an increased lifespan. In the presence of antioxidants (left panel) the intra-cellular ROS concentrations are low leading to AHR-1 residing in the cytoplasm, bound by its cofactors. The inhibition of the basal AHR-1 activity leads to an increased lifespan. In the presence of pro-oxidants (right panel) AHR-1 is activated by excessive ROS, which results its nuclear translocation, the AHR-1–AHA-1 heterodimer formation and the initiation of target gene transcription. In the ahr-1 KO, the decreased detoxification of ROS through AHR-1-induced target genes leads to an accumulation of ROS and renders the ahr-1 KO susceptible.
Paper: Aryl Hydrocarbon Receptor-Dependent and -Independent Pathways Mediate Curcumin Anti-Aging Effects. Vanessa Brinkmann, et al. Antioxidants (Basel). 2022 Apr;11(4):613. PMC9024831, F7
Pathway figure: Aryl Hydrocarbon Receptor-Dependent and -Independent Pathways Mediate Curcumin Anti-Aging Effects
